Composite pathway using the KEGG pathway analysis, a composite pathway was generated based on the canonical mapping of the phosphorylated proteins independently associated with increased % collagen (red) in the liver
An exploratory study examining how nano-liquid chromatography–mass spectrometry and phosphoproteomics can differentiate patients with advanced fibrosis and higher percentage collagen in non-alcoholic fatty liver disease. Zobair M. Younossi, et al. BMC Med. 2018;16:170. PMC6134795, F1

Composite pathway using the KEGG pathway analysis, a composite pathway was generated based on the canonical mapping of the phosphorylated proteins independently associated with increased % collagen (red) in the liver. Canonical pathway components are also indicated (blue) as well as direct and indirect transition pathways (purple)

Text mining of the figure suggests these Homo sapiens genes: FAS, DAXX, TRAF2, LIMK1, LIMK2
